DallePezze2016 - Activation of AMPK and mTOR by amino acids (BioModels BIOMD0000000640)

Organism: Mammalia
Publication: PMID 27869123
Annotated as: GO:0010506

DallePezze2016 - Activation of AMPK and mTOR by amino acids (Model 3)
This model is as described in the Supplementary Software 3 of the reference publication: SBML model similar to Model S2, but including a more complex p70-S6K module.
This model is described in the article:
A systems study reveals concurrent activation of AMPK and mTOR by amino acids.
Dalle Pezze P, Ruf S, Sonntag AG, Langelaar-Makkinje M, Hall P, Heberle AM, Razquin Navas P, van Eunen K, Tölle RC, Schwarz JJ, Wiese H, Warscheid B, Deitersen J, Stork B, Fäßler E, Schäuble S, Hahn U, Horvatovich P, Shanley DP, Thedieck K.
Nat Commun 2016 Nov; 7: 13254
Abstract:
Amino acids (aa) are not only building blocks for proteins, but also signalling molecules, with the mammalian target of rapamycin complex 1 (mTORC1) acting as a key mediator. However, little is known about whether aa, independently of mTORC1, activate other kinases of the mTOR signalling network. To delineate aa-stimulated mTOR network dynamics, we here combine a computational-experimental approach with text mining-enhanced quantitative proteomics. We report that AMP-activated protein kinase (AMPK), phosphatidylinositide 3-kinase (PI3K) and mTOR complex 2 (mTORC2) are acutely activated by aa-readdition in an mTORC1-independent manner. AMPK activation by aa is mediated by Ca2+/calmodulin-dependent protein kinase kinase ? (CaMKK?). In response, AMPK impinges on the autophagy regulators Unc-51-like kinase-1 (ULK1) and c-Jun. AMPK is widely recognized as an mTORC1 antagonist that is activated by starvation. We find that aa acutely activate AMPK concurrently with mTOR. We show that AMPK under aa sufficiency acts to sustain autophagy. This may be required to maintain protein homoeostasis and deliver metabolite intermediates for biosynthetic processes.

Compartments: Cell (size 1) FMA:68646

Species
- IR_beta: initial 50; UniProt P06213 INSR
- IR_beta_pY1146: initial 0
- IR_beta_refractory: initial 0
- IRS: initial 150; UniProt P35569 Irs1
- IRS_p: initial 0
- IRS_pS636: initial 0
- AMPK: initial 50; UniProt Q5EG47 Prkaa1
- AMPK_pT172: initial 0
- Akt: initial 300
- Akt_pT308: initial 0
- Akt_pS473: initial 0
- Akt_pT308_pS473: initial 0
- TSC1_TSC2: initial 50
- TSC1_TSC2_pT1462: initial 0
- TSC1_TSC2_pS1387: initial 0
- mTORC1: initial 100
- mTORC1_pS2448: initial 0
- mTORC2: initial 100
- mTORC2_pS2481: initial 0
- p70_S6K: initial 300
- p70_S6K_pT229: initial 0
- p70_S6K_pT389: initial 0
- p70_S6K_pT229_pT389: initial 0
- PRAS40: initial 20
- PRAS40_pT246: initial 0
- PRAS40_pS183: initial 0
- PRAS40_pT246_pS183: initial 0
- PI3K_variant: initial 50
- PI3K_variant_p: initial 0
- PI3K_PDK1: initial 50
- PI3K_p_PDK1: initial 0
- Insulin: initial 0; fixed
- Amino_Acids: initial 1; fixed
- IR_beta_pY1146_obs: initial 0; fixed
- IRS_pS636_obs: initial 0; fixed
- AMPK_pT172_obs: initial 0; fixed
- Akt_pT308_obs: initial 0; fixed
- Akt_pS473_obs: initial 0; fixed
- TSC1_TSC2_pS1387_obs: initial 0; fixed
- mTOR_pS2448_obs: initial 0; fixed
- mTOR_pS2481_obs: initial 0; fixed
- p70_S6K_pT229_obs: initial 0; fixed
- p70_S6K_pT389_obs: initial 0; fixed
- PRAS40_pT246_obs: initial 0; fixed
- PRAS40_pS183_obs: initial 0; fixed

Reactions
1. reaction_1: IRS => IRS_p
   modifier: Amino_Acids (raises the rate)
   rate = Cell * function_1(Amino_Acids, IRS, IRS_phos_by_Amino_Acids)
2. reaction_2: AMPK => AMPK_pT172
   modifier: Amino_Acids (raises the rate)
   rate = Cell * function_2(AMPK, AMPK_T172_phos_by_Amino_Acids, Amino_Acids)
3. reaction_3: mTORC2 => mTORC2_pS2481
   modifier: Amino_Acids (raises the rate)
   rate = Cell * function_3(Amino_Acids, mTORC2, mTORC2_S2481_phos_by_Amino_Acids)
4. reaction_4: IR_beta => IR_beta_pY1146
   modifier: Insulin (raises the rate)
   rate = Cell * function_4(IR_beta, IR_beta_phos_by_Insulin, Insulin)
5. reaction_5: IR_beta_pY1146 => IR_beta_refractory
   rate = Cell * IR_beta_pY1146_dephos * IR_beta_pY1146
6. reaction_6: IR_beta_refractory => IR_beta
   rate = Cell * IR_beta_ready * IR_beta_refractory
7. reaction_7: IRS => IRS_p
   modifier: IR_beta_pY1146 (raises the rate)
   rate = Cell * function_5(IRS, IRS_phos_by_IR_beta_pY1146, IR_beta_pY1146)
8. reaction_8: IRS_p => IRS_pS636
   modifier: p70_S6K_pT229_pT389 (raises the rate)
   rate = Cell * function_6(IRS_p, IRS_p_phos_by_p70_S6K_pT229_pT389, p70_S6K_pT229_pT389)
9. reaction_9: IRS => IRS_pS636
   modifier: p70_S6K_pT229_pT389 (raises the rate)
   rate = Cell * function_7(IRS, IRS_phos_by_p70_S6K_pT229_pT389, p70_S6K_pT229_pT389)
10. reaction_10: IRS_pS636 => IRS
   rate = Cell * IRS_pS636_turnover * IRS_pS636
11. reaction_11: PI3K_p_PDK1 => PI3K_PDK1
   rate = Cell * PI3K_p_PDK1_dephos * PI3K_p_PDK1
12. reaction_12: PI3K_PDK1 => PI3K_p_PDK1
   modifier: IRS_p (raises the rate)
   rate = Cell * function_8(IRS_p, PI3K_PDK1, PI3K_PDK1_phos_by_IRS_p)
13. reaction_13: PI3K_variant_p => PI3K_variant
   rate = Cell * PI3K_variant_p_dephos * PI3K_variant_p
14. reaction_14: PI3K_variant => PI3K_variant_p
   modifier: IR_beta_pY1146 (raises the rate)
   rate = Cell * function_9(IR_beta_pY1146, PI3K_variant, PI3K_variant_phos_by_IR_beta_pY1146)
15. reaction_15: AMPK => AMPK_pT172
   modifier: IRS_p (raises the rate)
   rate = Cell * function_10(AMPK, AMPK_T172_phos, IRS_p)
16. reaction_16: AMPK_pT172 => AMPK
   rate = Cell * AMPK_pT172_dephos * AMPK_pT172
17. reaction_17: Akt => Akt_pT308
   modifier: PI3K_p_PDK1 (raises the rate)
   rate = Cell * function_11(Akt, Akt_T308_phos_by_PI3K_p_PDK1_first, PI3K_p_PDK1)
18. reaction_18: Akt => Akt_pS473
   modifier: mTORC2_pS2481 (raises the rate)
   rate = Cell * function_12(Akt, Akt_S473_phos_by_mTORC2_pS2481_first, mTORC2_pS2481)
19. reaction_19: Akt_pS473 => Akt_pT308_pS473
   modifier: PI3K_p_PDK1 (raises the rate)
   rate = Cell * function_13(Akt_T308_phos_by_PI3K_p_PDK1_second, Akt_pS473, PI3K_p_PDK1)
20. reaction_20: Akt_pT308 => Akt_pT308_pS473
   modifier: mTORC2_pS2481 (raises the rate)
   rate = Cell * function_14(Akt_S473_phos_by_mTORC2_pS2481_second, Akt_pT308, mTORC2_pS2481)
21. reaction_21: Akt_pT308 => Akt
   rate = Cell * Akt_pT308_dephos_first * Akt_pT308
22. reaction_22: Akt_pS473 => Akt
   rate = Cell * Akt_pS473_dephos_first * Akt_pS473
23. reaction_23: Akt_pT308_pS473 => Akt_pS473
   rate = Cell * Akt_pT308_dephos_second * Akt_pT308_pS473
24. reaction_24: Akt_pT308_pS473 => Akt_pT308
   rate = Cell * Akt_pS473_dephos_second * Akt_pT308_pS473
25. reaction_25: TSC1_TSC2 => TSC1_TSC2_pS1387
   modifier: AMPK_pT172 (raises the rate)
   rate = Cell * function_15(AMPK_pT172, TSC1_TSC2, TSC1_TSC2_S1387_phos_by_AMPK_pT172)
26. reaction_26: TSC1_TSC2 => TSC1_TSC2_pT1462
   modifiers: Akt_pT308 (raises the rate), Akt_pT308_pS473 (raises the rate)
   rate = Cell * function_16(Akt_pT308, Akt_pT308_pS473, TSC1_TSC2, TSC1_TSC2_T1462_phos_by_Akt_pT308)
27. reaction_27: TSC1_TSC2_pS1387 => TSC1_TSC2
   rate = Cell * TSC1_TSC2_pS1387_dephos * TSC1_TSC2_pS1387
28. reaction_28: TSC1_TSC2_pT1462 => TSC1_TSC2
   rate = Cell * TSC1_TSC2_pT1462_dephos * TSC1_TSC2_pT1462
29. reaction_29: mTORC1_pS2448 => mTORC1
   modifiers: TSC1_TSC2 (raises the rate), TSC1_TSC2_pS1387 (raises the rate)
   rate = Cell * function_17(TSC1_TSC2, TSC1_TSC2_pS1387, mTORC1_pS2448, mTORC1_pS2448_dephos_by_TSC1_TSC2)
30. reaction_30: mTORC1 => mTORC1_pS2448
   modifier: Amino_Acids (raises the rate)
   rate = Cell * function_18(Amino_Acids, mTORC1, mTORC1_S2448_activation_by_Amino_Acids)
31. reaction_31: mTORC2 => mTORC2_pS2481
   modifier: PI3K_variant_p (raises the rate)
   rate = Cell * function_19(PI3K_variant_p, mTORC2, mTORC2_S2481_phos_by_PI3K_variant_p)
32. reaction_32: mTORC2_pS2481 => mTORC2
   rate = Cell * mTORC2_pS2481_dephos * mTORC2_pS2481
33. reaction_33: p70_S6K => p70_S6K_pT229
   modifier: PI3K_p_PDK1 (raises the rate)
   rate = Cell * function_20(PI3K_p_PDK1, p70_S6K, p70_S6K_T229_phos_by_PI3K_p_PDK1_first)
34. reaction_34: p70_S6K => p70_S6K_pT389
   modifier: mTORC1_pS2448 (raises the rate)
   rate = Cell * function_21(mTORC1_pS2448, p70_S6K, p70_S6K_T389_phos_by_mTORC1_pS2448_first)
35. reaction_35: p70_S6K_pT389 => p70_S6K_pT229_pT389
   modifier: PI3K_p_PDK1 (raises the rate)
   rate = Cell * function_22(PI3K_p_PDK1, p70_S6K_T229_phos_by_PI3K_p_PDK1_second, p70_S6K_pT389)
36. reaction_36: p70_S6K_pT229 => p70_S6K_pT229_pT389
   modifier: mTORC1_pS2448 (raises the rate)
   rate = Cell * function_23(mTORC1_pS2448, p70_S6K_T389_phos_by_mTORC1_pS2448_second, p70_S6K_pT229)
37. reaction_37: p70_S6K_pT229 => p70_S6K
   rate = Cell * p70_S6K_pT229_dephos_first * p70_S6K_pT229
38. reaction_38: p70_S6K_pT389 => p70_S6K
   rate = Cell * p70_S6K_pT389_dephos_first * p70_S6K_pT389
39. reaction_39: p70_S6K_pT229_pT389 => p70_S6K_pT389
   rate = Cell * p70_S6K_pT229_dephos_second * p70_S6K_pT229_pT389
40. reaction_40: p70_S6K_pT229_pT389 => p70_S6K_pT229
   rate = Cell * p70_S6K_pT389_dephos_second * p70_S6K_pT229_pT389
41. reaction_41: PRAS40 => PRAS40_pS183
   modifier: mTORC1_pS2448 (raises the rate)
   rate = Cell * function_24(PRAS40, PRAS40_S183_phos_by_mTORC1_pS2448_first, mTORC1_pS2448)
42. reaction_42: PRAS40 => PRAS40_pT246
   modifiers: Akt_pT308 (raises the rate), Akt_pT308_pS473 (raises the rate)
   rate = Cell * function_25(Akt_pT308, Akt_pT308_pS473, PRAS40, PRAS40_T246_phos_by_Akt_pT308_first)
43. reaction_43: PRAS40_pS183 => PRAS40_pT246_pS183
   modifiers: Akt_pT308 (raises the rate), Akt_pT308_pS473 (raises the rate)
   rate = Cell * function_26(Akt_pT308, Akt_pT308_pS473, PRAS40_T246_phos_by_Akt_pT308_second, PRAS40_pS183)
44. reaction_44: PRAS40_pT246 => PRAS40_pT246_pS183
   modifier: mTORC1_pS2448 (raises the rate)
   rate = Cell * function_27(PRAS40_S183_phos_by_mTORC1_pS2448_second, PRAS40_pT246, mTORC1_pS2448)
45. reaction_45: PRAS40_pS183 => PRAS40
   rate = Cell * PRAS40_pS183_dephos_first * PRAS40_pS183
46. reaction_46: PRAS40_pT246 => PRAS40
   rate = Cell * PRAS40_pT246_dephos_first * PRAS40_pT246
47. reaction_47: PRAS40_pT246_pS183 => PRAS40_pT246
   rate = Cell * PRAS40_pS183_dephos_second * PRAS40_pT246_pS183
48. reaction_48: PRAS40_pT246_pS183 => PRAS40_pS183
   rate = Cell * PRAS40_pT246_dephos_second * PRAS40_pT246_pS183

Rules and equations
- Insulin = {0 if time < 0; otherwise 0}
- Amino_Acids = {0 if time < 0; otherwise 1}
- IR_beta_pY1146_obs = IR_beta_pY1146
- IRS_pS636_obs = IRS_pS636
- AMPK_pT172_obs = AMPK_pT172
- Akt_pT308_obs = Akt_pT308 + Akt_pT308_pS473
- Akt_pS473_obs = Akt_pS473 + Akt_pT308_pS473
- TSC1_TSC2_pS1387_obs = TSC1_TSC2_pS1387
- mTOR_pS2448_obs = mTORC1_pS2448
- mTOR_pS2481_obs = mTORC2_pS2481
- p70_S6K_pT229_obs = p70_S6K_pT229 + p70_S6K_pT229_pT389
- p70_S6K_pT389_obs = p70_S6K_pT389 + p70_S6K_pT229_pT389
- PRAS40_pT246_obs = PRAS40_pT246 + PRAS40_pT246_pS183
- PRAS40_pS183_obs = PRAS40_pS183 + PRAS40_pT246_pS183

Functions
- function_6(IRS_p, IRS_p_phos_by_p70_S6K_pT229_pT389, p70_S6K_pT229_pT389) = IRS_p_phos_by_p70_S6K_pT229_pT389 * IRS_p * p70_S6K_pT229_pT389
- function_3(Amino_Acids, mTORC2, mTORC2_S2481_phos_by_Amino_Acids) = mTORC2_S2481_phos_by_Amino_Acids * mTORC2 * Amino_Acids
- function_14(Akt_S473_phos_by_mTORC2_pS2481_second, Akt_pT308, mTORC2_pS2481) = Akt_S473_phos_by_mTORC2_pS2481_second * Akt_pT308 * mTORC2_pS2481
- function_17(TSC1_TSC2, TSC1_TSC2_pS1387, mTORC1_pS2448, mTORC1_pS2448_dephos_by_TSC1_TSC2) = mTORC1_pS2448_dephos_by_TSC1_TSC2 * mTORC1_pS2448 * (TSC1_TSC2 + TSC1_TSC2_pS1387)
- function_20(PI3K_p_PDK1, p70_S6K, p70_S6K_T229_phos_by_PI3K_p_PDK1_first) = p70_S6K_T229_phos_by_PI3K_p_PDK1_first * p70_S6K * PI3K_p_PDK1
- function_19(PI3K_variant_p, mTORC2, mTORC2_S2481_phos_by_PI3K_variant_p) = mTORC2_S2481_phos_by_PI3K_variant_p * mTORC2 * PI3K_variant_p
- function_2(AMPK, AMPK_T172_phos_by_Amino_Acids, Amino_Acids) = AMPK_T172_phos_by_Amino_Acids * AMPK * Amino_Acids
- function_4(IR_beta, IR_beta_phos_by_Insulin, Insulin) = IR_beta_phos_by_Insulin * IR_beta * Insulin
- function_23(mTORC1_pS2448, p70_S6K_T389_phos_by_mTORC1_pS2448_second, p70_S6K_pT229) = p70_S6K_T389_phos_by_mTORC1_pS2448_second * p70_S6K_pT229 * mTORC1_pS2448
- function_22(PI3K_p_PDK1, p70_S6K_T229_phos_by_PI3K_p_PDK1_second, p70_S6K_pT389) = p70_S6K_T229_phos_by_PI3K_p_PDK1_second * p70_S6K_pT389 * PI3K_p_PDK1
- function_16(Akt_pT308, Akt_pT308_pS473, TSC1_TSC2, TSC1_TSC2_T1462_phos_by_Akt_pT308) = TSC1_TSC2_T1462_phos_by_Akt_pT308 * TSC1_TSC2 * (Akt_pT308 + Akt_pT308_pS473)
- function_11(Akt, Akt_T308_phos_by_PI3K_p_PDK1_first, PI3K_p_PDK1) = Akt_T308_phos_by_PI3K_p_PDK1_first * Akt * PI3K_p_PDK1
- function_27(PRAS40_S183_phos_by_mTORC1_pS2448_second, PRAS40_pT246, mTORC1_pS2448) = PRAS40_S183_phos_by_mTORC1_pS2448_second * PRAS40_pT246 * mTORC1_pS2448
- function_26(Akt_pT308, Akt_pT308_pS473, PRAS40_T246_phos_by_Akt_pT308_second, PRAS40_pS183) = PRAS40_T246_phos_by_Akt_pT308_second * PRAS40_pS183 * (Akt_pT308 + Akt_pT308_pS473)
- function_7(IRS, IRS_phos_by_p70_S6K_pT229_pT389, p70_S6K_pT229_pT389) = IRS_phos_by_p70_S6K_pT229_pT389 * IRS * p70_S6K_pT229_pT389
- function_15(AMPK_pT172, TSC1_TSC2, TSC1_TSC2_S1387_phos_by_AMPK_pT172) = TSC1_TSC2_S1387_phos_by_AMPK_pT172 * TSC1_TSC2 * AMPK_pT172
- function_9(IR_beta_pY1146, PI3K_variant, PI3K_variant_phos_by_IR_beta_pY1146) = PI3K_variant_phos_by_IR_beta_pY1146 * PI3K_variant * IR_beta_pY1146
- function_12(Akt, Akt_S473_phos_by_mTORC2_pS2481_first, mTORC2_pS2481) = Akt_S473_phos_by_mTORC2_pS2481_first * Akt * mTORC2_pS2481
- function_18(Amino_Acids, mTORC1, mTORC1_S2448_activation_by_Amino_Acids) = mTORC1_S2448_activation_by_Amino_Acids * mTORC1 * Amino_Acids
- function_10(AMPK, AMPK_T172_phos, IRS_p) = AMPK_T172_phos * AMPK * IRS_p
- function_13(Akt_T308_phos_by_PI3K_p_PDK1_second, Akt_pS473, PI3K_p_PDK1) = Akt_T308_phos_by_PI3K_p_PDK1_second * Akt_pS473 * PI3K_p_PDK1
- function_8(IRS_p, PI3K_PDK1, PI3K_PDK1_phos_by_IRS_p) = PI3K_PDK1_phos_by_IRS_p * PI3K_PDK1 * IRS_p
- function_21(mTORC1_pS2448, p70_S6K, p70_S6K_T389_phos_by_mTORC1_pS2448_first) = p70_S6K_T389_phos_by_mTORC1_pS2448_first * p70_S6K * mTORC1_pS2448
- function_5(IRS, IRS_phos_by_IR_beta_pY1146, IR_beta_pY1146) = IRS_phos_by_IR_beta_pY1146 * IRS * IR_beta_pY1146
- function_24(PRAS40, PRAS40_S183_phos_by_mTORC1_pS2448_first, mTORC1_pS2448) = PRAS40_S183_phos_by_mTORC1_pS2448_first * PRAS40 * mTORC1_pS2448
- function_25(Akt_pT308, Akt_pT308_pS473, PRAS40, PRAS40_T246_phos_by_Akt_pT308_first) = PRAS40_T246_phos_by_Akt_pT308_first * PRAS40 * (Akt_pT308 + Akt_pT308_pS473)
- function_1(Amino_Acids, IRS, IRS_phos_by_Amino_Acids) = IRS_phos_by_Amino_Acids * IRS * Amino_Acids

Parameters
IRS_phos_by_Amino_Acids = 0.0331672; AMPK_T172_phos_by_Amino_Acids = 17.6284; mTORC2_S2481_phos_by_Amino_Acids = 0.0268658; IR_beta_phos_by_Insulin = 0.0203796; IR_beta_pY1146_dephos = 0.493514; IR_beta_ready = 323.611; IRS_phos_by_IR_beta_pY1146 = 2.11894; IRS_p_phos_by_p70_S6K_pT229_pT389 = 0.33886; IRS_phos_by_p70_S6K_pT229_pT389 = 0.0863775; IRS_pS636_turnover = 25; AMPK_T172_phos = 0.490602; AMPK_pT172_dephos = 165.704
Akt_S473_phos_by_mTORC2_pS2481_first = 1.31992e-05; Akt_S473_phos_by_mTORC2_pS2481_second = 0.159093; Akt_T308_phos_by_PI3K_p_PDK1_first = 7.47437; Akt_T308_phos_by_PI3K_p_PDK1_second = 7.47345; Akt_pT308_dephos_first = 88.9654; Akt_pT308_dephos_second = 88.9639; Akt_pS473_dephos_first = 0.376999; Akt_pS473_dephos_second = 0.380005; TSC1_TSC2_S1387_phos_by_AMPK_pT172 = 0.00175772; TSC1_TSC2_T1462_phos_by_Akt_pT308 = 1.52417; TSC1_TSC2_pS1387_dephos = 0.25319; TSC1_TSC2_pT1462_dephos = 147.239
mTORC1_pS2448_dephos_by_TSC1_TSC2 = 0.00869774; mTORC1_S2448_activation_by_Amino_Acids = 0.0156992; mTORC2_pS2481_dephos = 1.42511; mTORC2_S2481_phos_by_PI3K_variant_p = 0.120736; p70_S6K_T229_phos_by_PI3K_p_PDK1_first = 0.013352; p70_S6K_T229_phos_by_PI3K_p_PDK1_second = 1e-06; p70_S6K_T389_phos_by_mTORC1_pS2448_first = 0.00261303; p70_S6K_T389_phos_by_mTORC1_pS2448_second = 0.110721; p70_S6K_pT229_dephos_first = 1e-06; p70_S6K_pT229_dephos_second = 0.159201; p70_S6K_pT389_dephos_first = 1.10036; p70_S6K_pT389_dephos_second = 1.10215
PRAS40_S183_phos_by_mTORC1_pS2448_first = 0.15881; PRAS40_S183_phos_by_mTORC1_pS2448_second = 0.0683009; PRAS40_T246_phos_by_Akt_pT308_first = 0.279344; PRAS40_T246_phos_by_Akt_pT308_second = 0.279401; PRAS40_pS183_dephos_first = 1.8706; PRAS40_pS183_dephos_second = 1.88453; PRAS40_pT246_dephos_first = 11.8759; PRAS40_pT246_dephos_second = 11.876; PI3K_p_PDK1_dephos = 0.189133; PI3K_PDK1_phos_by_IRS_p = 0.000187227; PI3K_variant_p_dephos = 0.108075; PI3K_variant_phos_by_IR_beta_pY1146 = 0.000549028
scale_IR_beta_pY1146_obs = 1; scale_IRS_pS636_obs = 1; scale_AMPK_pT172_obs = 1; scale_Akt_pT308_obs = 1; scale_Akt_pS473_obs = 1; scale_TSC1_TSC2_pS1387_obs = 1; scale_mTOR_pS2448_obs = 1; scale_mTOR_pS2481_obs = 1; scale_p70_S6K_pT229_obs = 1; scale_p70_S6K_pT389_obs = 1; scale_PRAS40_pT246_obs = 1; scale_PRAS40_pS183_obs = 1